Target: F3
Organism: Homo sapiens
Identifier: P13726
Protein name: Tissue factor

Regulation collected from pathway and interaction resources:
- F7 (Coagulation factor VII) activates F3 [BioGRID, CellTalkDB, Cui2007, DIP, Fantom5, HINT, HPMR, HPRD, IntAct, Lit-BM-17, Ramilowski2015, SPIKE, STRING, Wang, connectomeDB2020, iTALK; PMID 12787023, 9925787, 8598903, 12954057, 15504346, 15522303, 15607748, 15629154, 15664864, 15913999, 16125385, 16289811, 16412633, 16460932, 16487703, 16510984, 16621549, 16757484, 17456045, 17505107, 18640965, 20045964, 26694616, 31801825, 8940045, 9414278, 25241761, 99, 17145710]
- PRKCA (Protein kinase C alpha type) activates F3 [HPRD, PhosphoSite, RLIMS-P, SIGNOR, iPTMnet, phosphoELM; PMID 12920028, 15039423, 15098027, 18297283, 20076769, 21310953, 27599717, 29044292, 30579699, 23195225]
- F10 (Coagulation factor X) acts on F3 [CellTalkDB, Fantom5, HPRD, Ramilowski2015, STRING, connectomeDB2020, iTALK; PMID 8702971]
- IL6 (Interleukin-6) acts on F3 [CellTalkDB, Fantom5, STRING, iTALK; PMID 32196115]
- MAPK14 (Mitogen-activated protein kinase 14) inhibits F3 [HPRD, PhosphoSite, SIGNOR, iPTMnet, phosphoELM; PMID 23195225]
- PLG (Plasminogen) acts on F3 [CellTalkDB, Cellinker, Fantom5, HPRD, Ramilowski2015, connectomeDB2020, iTALK; PMID 9490681]
- TFPI (Tissue factor pathway inhibitor) inhibits F3 [CellTalkDB, Fantom5, STRING, Wang, iTALK; PMID 22197177]
- Signalling regulators without a cited paper, each inhibits F3: ADIPOQ, CAV1, IL10, MARCKS, TGFB1 [Wang]; SERPINC1 [Cui2007, Wang]
- Signalling regulators without a cited paper, each activates F3: CCL2, CD40LG, CRP, EGFR, F2RL1, HGF, HMGB1, HPSE, LEP, NR1I2, ORM1, OSM, P4HB, PROC, SAA1, SST, TNF, VIP [Wang]
- Signalling regulators without a cited paper, each acts on F3: PRKCB, PRKCD, PRKCE, PRKCG [HPRD, PhosphoSite, phosphoELM]
- EGR1 (Early growth response protein 1) induces transcription of F3 [DoRothEA-A, ExTRI, GEREDB, HTRI, HTRIdb, NTNU.Curated, PAZAR, Pavlidis2021, RegNetwork, TFactS, TRED, TRRD, TRRUST, DoRothEA confidence A; PMID 10329706, 10339488, 10551840, 10674404, 10707957, 11520792, 11594561, 11978801, 12483323, 12600889, 15492129, 16037570, 16849552, 17967787, 19652887, 20671239, 8576248, 8647847, 9653181]
- NFKB1 complex induces transcription of F3 [DoRothEA-A, ExTRI, GEREDB, HTRI, NTNU.Curated, TFactS, TRRUST; PMID 11057875, 11157486, 11978801, 12746898, 15201277, 15242552, 18226221, 19095643, 19167713, 19652887, 20303465, 7615158, 7876129, 7929355, 9081693, 9488397, 9867853]
- NFKB1+NFKB2 complex induces transcription of F3 [DoRothEA-A, ExTRI, GEREDB, HTRI, NTNU.Curated, TFactS, TRRUST; PMID 11057875, 11157486, 11978801, 12746898, 15201277, 15242552, 18226221, 19095643, 19167713, 19652887, 20303465, 7615158, 7876129, 7929355, 9081693, 9488397, 9867853]
- NFKB1+REL complex induces transcription of F3 [DoRothEA-A, ExTRI, GEREDB, HTRI, NTNU.Curated, TFactS, TRRUST; PMID 11057875, 11157486, 11978801, 12746898, 15201277, 15242552, 18226221, 19095643, 19167713, 19652887, 20303465, 7615158, 7876129, 7929355, 9081693, 9488397, 9867853]
- NFKB1+RELA complex induces transcription of F3 [DoRothEA-A, ExTRI, GEREDB, HTRI, NTNU.Curated, TFactS, TRRUST; PMID 11057875, 11157486, 11978801, 12746898, 15201277, 15242552, 18226221, 19095643, 19167713, 19652887, 20303465, 7615158, 7876129, 7929355, 9081693, 9488397, 9867853]
- NFKB1+RELB complex induces transcription of F3 [DoRothEA-A, ExTRI, GEREDB, HTRI, NTNU.Curated, TFactS, TRRUST; PMID 11057875, 11157486, 11978801, 12746898, 15201277, 15242552, 18226221, 19095643, 19167713, 19652887, 20303465, 7615158, 7876129, 7929355, 9081693, 9488397, 9867853]
- NFKB2 complex induces transcription of F3 [DoRothEA-A, ExTRI, GEREDB, HTRI, NTNU.Curated, TFactS, TRRUST; PMID 11057875, 11157486, 11978801, 12746898, 15201277, 15242552, 18226221, 19095643, 19167713, 19652887, 20303465, 7615158, 7876129, 7929355, 9081693, 9488397, 9867853]
- NFKB2+REL complex induces transcription of F3 [DoRothEA-A, ExTRI, GEREDB, HTRI, NTNU.Curated, TFactS, TRRUST; PMID 11057875, 11157486, 11978801, 12746898, 15201277, 15242552, 18226221, 19095643, 19167713, 19652887, 20303465, 7615158, 7876129, 7929355, 9081693, 9488397, 9867853]
- NFKB2+RELA complex induces transcription of F3 [DoRothEA-A, ExTRI, GEREDB, HTRI, NTNU.Curated, TFactS, TRRUST; PMID 11057875, 11157486, 11978801, 12746898, 15201277, 15242552, 18226221, 19095643, 19167713, 19652887, 20303465, 7615158, 7876129, 7929355, 9081693, 9488397, 9867853]
- NFKB2+RELB complex induces transcription of F3 [DoRothEA-A, ExTRI, GEREDB, HTRI, NTNU.Curated, TFactS, TRRUST; PMID 11057875, 11157486, 11978801, 12746898, 15201277, 15242552, 18226221, 19095643, 19167713, 19652887, 20303465, 7615158, 7876129, 7929355, 9081693, 9488397, 9867853]
- REL complex induces transcription of F3 [DoRothEA-A, ExTRI, GEREDB, HTRI, NTNU.Curated, TFactS, TRRUST; PMID 11057875, 11157486, 11978801, 12746898, 15201277, 15242552, 18226221, 19095643, 19167713, 19652887, 20303465, 7615158, 7876129, 7929355, 9081693, 9488397, 9867853]
- RELA complex induces transcription of F3 [DoRothEA-A, ExTRI, GEREDB, HTRI, NTNU.Curated, TFactS, TRRUST; PMID 11057875, 11157486, 11978801, 12746898, 15201277, 15242552, 18226221, 19095643, 19167713, 19652887, 20303465, 7615158, 7876129, 7929355, 9081693, 9488397, 9867853]
- RELA+RELB complex induces transcription of F3 [DoRothEA-A, ExTRI, GEREDB, HTRI, NTNU.Curated, TFactS, TRRUST; PMID 11057875, 11157486, 11978801, 12746898, 15201277, 15242552, 18226221, 19095643, 19167713, 19652887, 20303465, 7615158, 7876129, 7929355, 9081693, 9488397, 9867853]
- RELB complex induces transcription of F3 [DoRothEA-A, ExTRI, GEREDB, HTRI, NTNU.Curated, TFactS, TRRUST; PMID 11057875, 11157486, 11978801, 12746898, 15201277, 15242552, 18226221, 19095643, 19167713, 19652887, 20303465, 7615158, 7876129, 7929355, 9081693, 9488397, 9867853]
- REL+RELA complex induces transcription of F3 [DoRothEA-A, ExTRI, GEREDB, HTRI, NTNU.Curated, TFactS, TRRUST; PMID 11057875, 11157486, 11978801, 12746898, 15201277, 15242552, 18226221, 19095643, 19167713, 19652887, 20303465, 7615158, 7876129, 7929355, 9081693, 9488397, 9867853]
- REL+RELB complex induces transcription of F3 [DoRothEA-A, ExTRI, GEREDB, HTRI, NTNU.Curated, TFactS, TRRUST; PMID 11057875, 11157486, 11978801, 12746898, 15201277, 15242552, 18226221, 19095643, 19167713, 19652887, 20303465, 7615158, 7876129, 7929355, 9081693, 9488397, 9867853]
- FOSB+JUN complex induces transcription of F3 [ExTRI, GEREDB, NTNU.Curated, TRRUST; PMID 11057875, 14603525, 15201277, 15636197, 1744583, 19276240, 20671239, 23038262, 7547979, 7615158, 7876129, 8647847, 8798674, 9081693, 9585253]
- FOSB+JUNB complex induces transcription of F3 [ExTRI, GEREDB, NTNU.Curated, TRRUST; PMID 11057875, 14603525, 15201277, 15636197, 1744583, 19276240, 20671239, 23038262, 7547979, 7615158, 7876129, 8647847, 8798674, 9081693, 9585253]
- FOSB+JUND complex induces transcription of F3 [ExTRI, GEREDB, NTNU.Curated, TRRUST; PMID 11057875, 14603525, 15201277, 15636197, 1744583, 19276240, 20671239, 23038262, 7547979, 7615158, 7876129, 8647847, 8798674, 9081693, 9585253]
- FOSL1+JUN complex induces transcription of F3 [ExTRI, GEREDB, NTNU.Curated, TRRUST; PMID 11057875, 14603525, 15201277, 15636197, 1744583, 19276240, 20671239, 23038262, 7547979, 7615158, 7876129, 8647847, 8798674, 9081693, 9585253]
- FOSL1+JUNB complex induces transcription of F3 [ExTRI, GEREDB, NTNU.Curated, TRRUST; PMID 11057875, 14603525, 15201277, 15636197, 1744583, 19276240, 20671239, 23038262, 7547979, 7615158, 7876129, 8647847, 8798674, 9081693, 9585253]
- FOSL1+JUND complex induces transcription of F3 [ExTRI, GEREDB, NTNU.Curated, TRRUST; PMID 11057875, 14603525, 15201277, 15636197, 1744583, 19276240, 20671239, 23038262, 7547979, 7615158, 7876129, 8647847, 8798674, 9081693, 9585253]
- FOSL2+JUN complex induces transcription of F3 [ExTRI, GEREDB, NTNU.Curated, TRRUST; PMID 11057875, 14603525, 15201277, 15636197, 1744583, 19276240, 20671239, 23038262, 7547979, 7615158, 7876129, 8647847, 8798674, 9081693, 9585253]
- FOSL2+JUNB complex induces transcription of F3 [ExTRI, GEREDB, NTNU.Curated, TRRUST; PMID 11057875, 14603525, 15201277, 15636197, 1744583, 19276240, 20671239, 23038262, 7547979, 7615158, 7876129, 8647847, 8798674, 9081693, 9585253]
- FOSL2+JUND complex induces transcription of F3 [ExTRI, GEREDB, NTNU.Curated, TRRUST; PMID 11057875, 14603525, 15201277, 15636197, 1744583, 19276240, 20671239, 23038262, 7547979, 7615158, 7876129, 8647847, 8798674, 9081693, 9585253]
- FOS+JUN complex induces transcription of F3 [ExTRI, GEREDB, NTNU.Curated, TRRUST; PMID 11057875, 14603525, 15201277, 15636197, 1744583, 19276240, 20671239, 23038262, 7547979, 7615158, 7876129, 8647847, 8798674, 9081693, 9585253]
- FOS+JUNB complex induces transcription of F3 [ExTRI, GEREDB, NTNU.Curated, TRRUST; PMID 11057875, 14603525, 15201277, 15636197, 1744583, 19276240, 20671239, 23038262, 7547979, 7615158, 7876129, 8647847, 8798674, 9081693, 9585253]
- FOS+JUND complex induces transcription of F3 [ExTRI, GEREDB, NTNU.Curated, TRRUST; PMID 11057875, 14603525, 15201277, 15636197, 1744583, 19276240, 20671239, 23038262, 7547979, 7615158, 7876129, 8647847, 8798674, 9081693, 9585253]
- JUN complex induces transcription of F3 [ExTRI, GEREDB, NTNU.Curated, TRRUST; PMID 11057875, 14603525, 15201277, 15636197, 1744583, 19276240, 20671239, 23038262, 7547979, 7615158, 7876129, 8647847, 8798674, 9081693, 9585253]
- JUNB complex induces transcription of F3 [ExTRI, GEREDB, NTNU.Curated, TRRUST; PMID 11057875, 14603525, 15201277, 15636197, 1744583, 19276240, 20671239, 23038262, 7547979, 7615158, 7876129, 8647847, 8798674, 9081693, 9585253]
- JUNB+JUND complex induces transcription of F3 [ExTRI, GEREDB, NTNU.Curated, TRRUST; PMID 11057875, 14603525, 15201277, 15636197, 1744583, 19276240, 20671239, 23038262, 7547979, 7615158, 7876129, 8647847, 8798674, 9081693, 9585253]
- JUND complex induces transcription of F3 [ExTRI, GEREDB, NTNU.Curated, TRRUST; PMID 11057875, 14603525, 15201277, 15636197, 1744583, 19276240, 20671239, 23038262, 7547979, 7615158, 7876129, 8647847, 8798674, 9081693, 9585253]
- JUN+JUNB complex induces transcription of F3 [ExTRI, GEREDB, NTNU.Curated, TRRUST; PMID 11057875, 14603525, 15201277, 15636197, 1744583, 19276240, 20671239, 23038262, 7547979, 7615158, 7876129, 8647847, 8798674, 9081693, 9585253]
- JUN+JUND complex induces transcription of F3 [ExTRI, GEREDB, NTNU.Curated, TRRUST; PMID 11057875, 14603525, 15201277, 15636197, 1744583, 19276240, 20671239, 23038262, 7547979, 7615158, 7876129, 8647847, 8798674, 9081693, 9585253]
- JUN (Transcription factor Jun) induces transcription of F3 [ExTRI, HOCOMOCO, KEGG, NTNU.Curated, RegNetwork, TRED, TRRUST, DoRothEA confidence A; PMID 11057875, 14603525, 15201277, 15636197, 20671239, 23038262, 7615158, 8647847, 9081693, 9585253]
- RELA (Transcription factor p65) induces transcription of F3 [DoRothEA-A, ExTRI, HTRI, HTRIdb, KEGG, NTNU.Curated, RegNetwork, TFactS, TRED, TRRUST, DoRothEA confidence A; PMID 11057875, 11157486, 12746898, 15242552, 18226221, 19167713, 7615158, 7929355, 9081693, 9867853]
- SP1 (Transcription factor Sp1) induces transcription of F3 [DoRothEA-A, ExTRI, HTRI, HTRIdb, NTNU.Curated, TRRUST, DoRothEA confidence A; PMID 10551840, 10707957, 12483323, 15636197, 7615158, 7876129, 8576248, 9081693, 9198250]
- NFKB1 (Nuclear factor NF-kappa-B p105 subunit) induces transcription of F3 [GEREDB, KEGG, NTNU.Curated, RegNetwork, TFactS, TRED, TRRUST, DoRothEA confidence A; PMID 11057875, 11157486, 12746898, 15242552, 19167713, 20303465, 9867853]
- FOS (Protein c-Fos) induces transcription of F3 [ExTRI, JASPAR, NTNU.Curated, PAZAR, DoRothEA confidence C; PMID 14603525, 15201277, 7547979, 7615158, 9081693]
- JUND (Transcription factor JunD) induces transcription of F3 [ExTRI, GEREDB, HOCOMOCO, JASPAR, NTNU.Curated, TRRUST, DoRothEA confidence C; PMID 11057875, 19276240, 7547979]
- PPARA (Peroxisome proliferator-activated receptor alpha) represses transcription of F3 [ExTRI, GEREDB, NTNU.Curated; PMID 11208678, 11208679, 17141290]
- RARA (Retinoic acid receptor alpha) induces transcription of F3 [ExTRI, GEREDB, NTNU.Curated; PMID 10865976, 14597990, 20133705]
- REL (Proto-oncogene c-Rel) induces transcription of F3 [ExTRI, NTNU.Curated, RegNetwork, TRED, TRRUST, DoRothEA confidence A; PMID 11057875, 7615158, 9081693]
- AR (Androgen receptor) regulates transcription of F3 [HTRIdb; PMID 20610535]
- CLOCK (Circadian locomoter output cycles protein kaput) induces transcription of F3 [NTNU.Curated; PMID 23291174]
- ETS1 (Protein C-ets-1) induces transcription of F3 [NTNU.Curated; PMID 8647847]
- HIF1A (Hypoxia-inducible factor 1-alpha) induces transcription of F3 [ExTRI, NTNU.Curated, RegNetwork, TRED, DoRothEA confidence D; PMID 16849552]
- KLF4 (Krueppel-like factor 4) represses transcription of F3 [NTNU.Curated; PMID 17339326]
- NR1H2 (Oxysterols receptor LXR-beta) represses transcription of F3 [NTNU.Curated; PMID 15752369]
- NR1H3 (Oxysterols receptor LXR-alpha) represses transcription of F3 [NTNU.Curated; PMID 15752369]
- PITX3 (Pituitary homeobox 3) induces transcription of F3 [NTNU.Curated; PMID 15226367]
- PPARG (Peroxisome proliferator-activated receptor gamma) represses transcription of F3 [ExTRI, NTNU.Curated; PMID 22140576]
- SP3 (Transcription factor Sp3) represses transcription of F3 [ExTRI, NTNU.Curated, RegNetwork, TRED, DoRothEA confidence D; PMID 10707957]
- YBX1 (Y-box-binding protein 1) represses transcription of F3 [ExTRI, NTNU.Curated; PMID 11390977]
- Transcription factors without a cited paper, each regulates transcription of F3: CEBPA [PAZAR, RegNetwork, TRED, DoRothEA confidence A]
- Phosphorylation at Ser285 by PRKCA [HPRD, PhosphoSite, RLIMS-P, SIGNOR, phosphoELM; PMID 15039423, 23195225]; MAPK14 [HPRD, PhosphoSite, phosphoELM]; PRKCB [HPRD, PhosphoSite, phosphoELM]; PRKCG [HPRD, PhosphoSite, phosphoELM]; PRKCD [HPRD, PhosphoSite, phosphoELM]; PRKCE [HPRD, PhosphoSite, phosphoELM]
- Phosphorylation at Ser290 by PRKCA [HPRD, PhosphoSite, RLIMS-P, phosphoELM; PMID 15039423]; MAPK14 [HPRD, PhosphoSite, SIGNOR, phosphoELM; PMID 23195225]; PRKCB [HPRD, PhosphoSite, phosphoELM]; PRKCG [HPRD, PhosphoSite, phosphoELM]; PRKCD [HPRD, PhosphoSite, phosphoELM]; PRKCE [HPRD, PhosphoSite, phosphoELM]
- Binding partners, no direction known: F5 [Cui2007, Wang]; F9 [Cui2007, Wang]

Intercellular roles and location: adhesion, cell adhesion, cell surface, ecm, extracellular, intracellular, plasma membrane, plasma membrane transmembrane, receptor, secreted, transmembrane, transmembrane predicted
NetPath pathways: TNF-related weak inducer of apoptosis (TWEAK)